PARD6A (par-6 family cell polarity regulator alpha)
Homo sapiens, PhosphoSitePlus regulatory sites

Protein type: Adaptor/scaffold; Cell adhesion; Motility/polarity/chemotaxis
UniProt: Q9NPB6

Modified sites with a known effect (1):
- S345 phosphorylation: RGDGSGFsL______ | function: protein degradation | process: cell motility, induced; cytoskeletal reorganization | note: phosphorylation necessary to induce Epithelial to mesenchymal transition (EMT) and RhoA degradation, TGF? induced E-cadherin loss, stress fiber formation | PMID 23249950
